# Rough endoplasmic reticulum membrane
Organism: Homo sapiens
Source: UniProt location, location

Members (8):
1. CCDC47, MACO1, PI4KB, PLOD1, PLOD2, SUCO, TMEM97, ZC3H12A